Transport systems of one family in the Transporter Classification Database (Putative transport proteins).

XkR8 homologue of 913 aas and 8 - 10 N-terminal TMSs. The C-terminal domain may be an ATPase involved in DNA repair/replication.
  Example: XkR8 homologue of Tetahymena thermophila [Ciliates]
  Protein: TTHERM_00318770 (I7MG83) - Uncharacterized protein - Tetrahymena thermophila (strain SB210) - 7 TMS

XkR8 homologue of 739 aas and 10 TMSs.
  Example: XkR8 homologue of Ichthyophthirius multifiliis [Ciliates]
  Protein: G0QX98 - Putative uncharacterized protein - Ichthyophthirius multifiliis (strain G5) (White spot disease agent) - 9 TMS

The entry described above is The Ciliate 9 TMS Membrane Protein (C9MP) Family (TC 9.B.276).